Kinetic measurements of one enzymatic reaction
Homo sapiens: inositol-hexakisphosphate kinase (EC 2.7.4.21).
  forward direction; recombinant; pH 7, 37 °C; Km(myo-Inositol hexakisphosphate) 4.3e-07 ± 9e-08 M, Vmax 1.167e-06 ± 3.333e-07 mol s^-1 g^-1, concentration(ATP) 0.01 M
Mus musculus: inositol-hexakisphosphate kinase (EC 2.7.4.21).
  forward direction; recombinant; pH 7, 37 °C; concentration(ATP) 0.01 M, concentration(unknown compound) 0.001 mg/ml, Vmax 5.167e-06 ± 1.5e-06 mol s^-1 g^-1, Km(myo-Inositol hexakisphosphate) 1.2e-06 ± 3e-08 M
Saccharomyces cerevisiae: inositol-hexakisphosphate kinase (EC 2.7.4.21), KCS1 (Q12494). Source: The inositol hexakisphosphate kinase family. Catalytic flexibility and function in yeast vacuole biogenesis (PMID 10827188).
  forward direction; recombinant; pH 7, 37 °C; Km(myo-Inositol hexakisphosphate) 3.3e-06 M, Vmax 3.333e-05 mol s^-1 g^-1, concentration(unknown compound) 3e-06 mg/ml, concentration(ATP) 0.01 M

Reaction: ATP + myo-Inositol hexakisphosphate <-> ADP + 5-PP-InsP5 (SABIO-RK)